Reaction: UDP-N-acetyl-alpha-D-galactosamine (MNXM1100890) + a lactosylceramide (MNXM1108013) = UDP (MNXM1102128) + a ganglioside GA2 (d18:1(4E)) (MNXM1104129)
Not balanced or not checked.

The same reaction in each source database:
- MetaCyc: UDP-N-acetyl-alpha-D-galactosamine + a lactosylceramide => a ganglioside GA2 + H+ + UDP

Names: (N-acetylneuraminyl)-galactosylglucosylceramide N-acetylgalactosaminyltransferase
EC numbers: 2.4.1.92 ((N-acetylneuraminyl)-galactosylglucosylceramide N-acetylgalactosaminyltransferase)
Source identifiers: MetaCyc RXN-18271
MetaNetX MNXR192139
